Organism: Ectopseudomonas mendocina (strain ymp) (Pseudomonas mendocina)

Sub-pathway: isopentenyl diphosphate from 1-deoxy-D-xylulose 5-phosphate
Step 1 of 6: 1-deoxy-D-xylulose 5-phosphate reductoisomerase, gene dxr (Pmen_3047), UniProt A4XWT5, EC 1.1.1.267
  1-deoxy-D-xylulose 5-phosphate + NADPH + H(+) => 2-C-methyl-D-erythritol 4-phosphate + NADP(+) [RHEA:13717]
  Cofactors: Mg(2+), Mn(2+)
  Function: Catalyzes the NADPH-dependent rearrangement and reduction of 1-deoxy-D-xylulose-5-phosphate (DXP) to 2-C-methyl-D-erythritol 4-phosphate (MEP).
  Evidence for the pathway: by sequence model
Step 2 of 6: 2-C-methyl-D-erythritol 4-phosphate cytidylyltransferase, gene ispD (Pmen_3031), UniProt A4XWR9, EC 2.7.7.60
  2-C-methyl-D-erythritol 4-phosphate + CTP + H(+) = 4-CDP-2-C-methyl-D-erythritol + diphosphate [RHEA:13429]
  Evidence for the pathway: by sequence model
Step 3 of 6: 4-diphosphocytidyl-2-C-methyl-D-erythritol kinase, gene ispE (Pmen_1056), UniProt A4XR57, EC 2.7.1.148
  4-CDP-2-C-methyl-D-erythritol + ATP = 4-CDP-2-C-methyl-D-erythritol 2-phosphate + ADP + H(+) [RHEA:18437]
  Evidence for the pathway: by sequence model
Step 4 of 6: 2-C-methyl-D-erythritol 2,4-cyclodiphosphate synthase, gene ispF (Pmen_3026), UniProt A4XWR4, EC 4.6.1.12
  4-CDP-2-C-methyl-D-erythritol 2-phosphate = 2-C-methyl-D-erythritol 2,4-cyclic diphosphate + CMP [RHEA:23864]
  Cofactors: a divalent metal cation
  Function: Involved in the biosynthesis of isopentenyl diphosphate (IPP) and dimethylallyl diphosphate (DMAPP), two major building blocks of isoprenoid compounds. Catalyzes the conversion of 4-diphosphocytidyl-2-C-methyl-D-erythritol 2-phosphate (CDP-ME2P) to 2-C-methyl-D-erythritol 2,4-cyclodiphosphate (ME-CPP) with a corresponding release of cytidine 5-monophosphate (CMP).
  Evidence for the pathway: by sequence model
Step 5 of 6: 4-hydroxy-3-methylbut-2-en-1-yl diphosphate synthase (flavodoxin), gene ispG (Pmen_3500), UniProt A4XY32, EC 1.17.7.3
  (2E)-4-hydroxy-3-methylbut-2-enyl diphosphate + oxidized [flavodoxin] + H2O + 2 H(+) = 2-C-methyl-D-erythritol 2,4-cyclic diphosphate + reduced [flavodoxin] [RHEA:43604]
  Cofactors: [4Fe-4S] cluster
  Function: Converts 2C-methyl-D-erythritol 2,4-cyclodiphosphate (ME-2,4cPP) into 1-hydroxy-2-methyl-2-(E)-butenyl 4-diphosphate.
  Evidence for the pathway: by sequence model
Step 6 of 6: 4-hydroxy-3-methylbut-2-enyl diphosphate reductase, gene ispH (Pmen_0956), UniProt A4XQV8, EC 1.17.7.4
  isopentenyl diphosphate + 2 oxidized [2Fe-2S]-[ferredoxin] + H2O = (2E)-4-hydroxy-3-methylbut-2-enyl diphosphate + 2 reduced [2Fe-2S]-[ferredoxin] + 2 H(+) [RHEA:24488]
  dimethylallyl diphosphate + 2 oxidized [2Fe-2S]-[ferredoxin] + H2O = (2E)-4-hydroxy-3-methylbut-2-enyl diphosphate + 2 reduced [2Fe-2S]-[ferredoxin] + 2 H(+) [RHEA:24825]
  Cofactors: [4Fe-4S] cluster
  Evidence for the pathway: by sequence model

Pathway: isopentenyl diphosphate biosynthesis via DXP pathway (isoprenoid biosynthesis) in Ectopseudomonas mendocina (strain ymp) (Pseudomonas mendocina).
